A compound

Properties
- Formula: C31H51N2O24R

Reactions
- UDP-N-acetyl-D-galactosamine + alpha-N-Acetylneuraminyl-(2->3)-beta-D-galactosyl-(1->4)-beta-D-glucosyl-R <=> UDP + this compound (R13540, EC 2.4.1.165)

The compound described above: N-Acetyl-beta-D-galactosaminyl-(1->4)-[alpha-N-acetylneuraminyl-(2->3)]-beta-D-galactosyl-(1->4)-beta-D-glucosyl-R
KEGG compound C23068

Comment
- Generic compound in reaction hierarchy

Cross-references
- PubChem: 513131719
